intermediate III (cpd47025) in ModelSEED biochemistry

formula C21H23N2O3, charge 1, mass 351.424; SMILES C/C=C1/C[NH+]2CC[C@@]34C(=Nc5ccccc53)[C@@](C=O)(C(=O)OC)[C@H]1C[C@H]24; InChIKey OBUYIUIFFBCOOV-OQTQPSEISA-O

Synonyms: (1R,10S,11S,12E,17S)-12-ethylidene-10-formyl-10-(methoxycarbonyl)-8,14-diazapentacyclo[9.5.2.01,9.02,7.014,17]octadeca-2,4,6,8-tetraen-14-ium

MetaCyc CPD-21561

Formed in:
- 15alpha-stemmadenine intermediate I <=> intermediate III (rxn60472)
Consumed in:
- H2O + intermediate III <=> intermediate IV (rxn57947)